Compound: Landomycin J
KEGG compound C18824

[Properties]
Formula: C43H54O17
Exact mass: 842.3361
Mol weight: 842.88

[Reactions]
Landomycin E <=> Landomycin J (R09360)
Landomycin J <=> Landomycin B (R09361)

[Pathways]
Biosynthesis of type II polyketide products (map01057)

[Classification]
Lipids > PK  Polyketides > PK08 Angucyclines

[Cross-references]
PubChem: 124489498
ChEBI: 81985
